4-1BBL as a Mediator of Cross-Talk between Innate, Adaptive, and Regulatory Immunity against Cancer
4-1BBL as a Mediator of Cross-Talk between Innate, Adaptive, and Regulatory Immunity against Cancer. Alejandra G. Martinez-Perez, et al. Int J Mol Sci. 2021 Jun;22(12):6210. PMC8227424, F1

Activation of the non-canonical NF-κB pathway by SA-4-1BBL through the tumor necrosis factor receptor (TNFR) includes the slow and persistent activation of the NF-κB-inducing kinase (NIK), phosphorylation of NIK-mediated p100, and subsequent nuclear processing and translocation of p100 from p52 and RELB, with the consequent production of interferon (IFN), which triggers pleiotropic effects on the immune response.

Possible Homo sapiens genes, matched automatically to the figure's text: RHD, REL, CD4
